HOXA6: pathway-derived functional interactions
Reactome functional interaction network. Organism: Homo sapiens.

HOXA6 inhibits (-) and is acted on by [activation, inhibition] EMX2, GATA3, HOXB4, PAX2, PAX8.